Organism: Streptococcus uberis 0140J
Source: RegPrecise 3
Regulator type: RNA regulatory element
Size: 2 genes in 1 operons
Method: comparative genomics reconstruction; positions are relative to the first gene's start codon

Regulated operons:
Operon xpt-pbuX
  Element: CAAAAATTGAATAAA... at -178 (score 51.7)
  xpt (SUB0866): Xanthine phosphoribosyltransferase (EC 2.4.2.22)
  pbuX (SUB0867): Xanthine/uracil permease

Regulon: Purine regulon
Biological process: Purine metabolism
Effector: Adenine; Guanine
Regulator family: RF00167
Regulog: Purine - Streptococcaceae
